protopanaxadiol-type ginsenoside 3-O-glucosyltransferase
EC 2.4.1.364
Class: Transferases > Glycosyltransferases > Hexosyltransferases
Systematic name: UDP-alpha-D-glucose:protopanaxadiol-type ginsenoside 3-O-glucosyltransferase (configuration-retaining)
Also called: UGT74AE2 (gene name)

[Reaction]
  (1) UDP-alpha-D-glucose + (20S)-protopanaxadiol = UDP + (20S)-ginsenoside Rh2
  (2) UDP-alpha-D-glucose + ginsenoside C-K = UDP + ginsenoside F2

[Reactions in KEGG]
  UDP-glucose + Protopanaxadiol <=> UDP + (20S)-Ginsenoside Rh2 (R12383)
  UDP-glucose + Ginsenoside C-K <=> UDP + Ginsenoside F2 (R12384)

[Substrates]
  UDP-alpha-D-glucose; (20S)-protopanaxadiol; ginsenoside C-K

[Products]
  UDP; (20S)-ginsenoside Rh2; ginsenoside F2

[Pathways]
  Biosynthesis of various plant secondary metabolites (map00999)
  Biosynthesis of secondary metabolites (map01110)

[Comment]
  The enzyme, characterized from the plant Panax ginseng, transfers a glucosyl moiety to the free C-3-OH group of (20S)-protopanaxadiol and ginsenoside C-K.

[Orthologs]
  protopanaxadiol-type ginsenoside 3-O-glucosyltransferase (UGT74AE2, K23521)

[History]
  EC 2.4.1.364 created 2019

[References]
  Jung SC et al. Two ginseng UDP-glycosyltransferases synthesize ginsenoside Rg3 and Rd. Plant Cell Physiol 55:2177-88 (2014) PMID:25320211
